NIN: innate immunity interactions
Curated in InnateDB. Organism: Homo sapiens.

- NIN physically interacts with GSK3B (physical interaction). two hybrid, PMID 11004522
- Phosphorylation of NIN by GSK3B (phosphorylation; GSK3B as enzyme, NIN as enzyme target). protein kinase assay, PMID 15147888